NanP, Cytochrome P450 (MITE MITE0000447; uniprot UPI000019B38C, genpept AAP42875.1)

Organism: Streptomyces nanchangensis
Cluster: nanchangmycin (MIBiG BGC0000105)
Cofactors: Heme, Fe
NanP a putative monooxygenase, which hydroxylates at C-30 at the  ACP-bound nanchangmycin aglycone

Reaction 1: hydroxylation, oxidation. NanP is involved in the oxidation of the methyl group at C-30 to generate ACP-bound nanchangmycin aglycone
  *C(=O)C(C)CC(C)C(=O)C(C)CC(C)C1OC2(CCC(C)(C3CC(O)C(C)C4(OC(C5OC(C)(O)C(C)CC5C)CC4C)O3)O2)CC(O)C1C => *C(=O)C(C)CC(C)C(=O)C(C)CC(C)C1OC2(CCC(C)(C3CC(O)C(C)C4(OC(C5OC(O)(CO)C(C)CC5C)CC4C)O3)O2)CC(O)C1C (NanP a putative monooxygenase, which hydroxylates at C-30 at the  ACP-bound nanchangmycin aglycone) [intermediate]
  reaction SMARTS: [#6:1]-[#6:2](-[#6:42](-[#6:44](-[#6:46]-[#6:47](-[#6:49](-[*])=[#8:50])-[#6:48])-[#6:45])=[#8:43])-[#6:3]-[#6:4](-[#6:6]1-[#6:40](-[#6:41])-[#6:38](-[#8:39])-[#6:37]-[#6:8]2(-[#8:36]-[#6:11](-[#6:13]3-[#8:35]-[#6:19]4(-[#6:33](-[#6:34])-[#6:32]-[#6:21](-[#6:22]5-[#6:30](-[#6:31])-[#6:29]-[#6:27](-[#6:28])-[#6:24](-[#8:26])(-[#6:25])-[#8:23]-5)-[#8:20]-4)-[#6:17](-[#6:18])-[#6:15](-[#8:16])-[#6:14]-3)(-[#6:12])-[#6:10]-[#6:9]-2)-[#8:7]-1)-[#6:5]>>[#6:49](-[*])(-[#6:47](-[#6:48])-[#6:46]-[#6:44](-[#6:45])-[#6:42](=[#8:43])-[#6:2](-[#6:3]-[#6:4](-[#6:6]1-[#6:40](-[#6:41])-[#6:38](-[#8:39])-[#6:37]-[#6:8]2(-[#8:36]-[#6:11](-[#6:13]3-[#8:35]-[#6:19]4(-[#6:33](-[#6:34])-[#6:32]-[#6:21](-[#6:22]5-[#6:30](-[#6:31])-[#6:29]-[#6:27](-[#6:28])-[#6:24](-[#6:25]-[#8])(-[#8:26])-[#8:23]-5)-[#8:20]-4)-[#6:17](-[#6:18])-[#6:15](-[#8:16])-[#6:14]-3)(-[#6:12])-[#6:10]-[#6:9]-2)-[#8:7]-1)-[#6:5])-[#6:1])=[#8:50]
  evidence: Inference from genomic data and chemical structure; doi:10.1016/S1074-5521(03)00092-9, doi:10.1016/j.chembiol.2008.04.006

References: doi:10.1016/S1074-5521(03)00092-9, doi:10.1007/s00203-011-0768-8